Candidate Homo sapiens genes, from OCR of the figure and alias matching: GLA, FADS2, ELOVL5, GC

Caption: Schematic overview of the n-6 polyunsaturated fatty-acid (PUFA) metabolic pathway and definitions of desaturase-related indices used in this study. Linoleic acid (LA) is converted to γ-linolenic acid (GLA) by Δ6-desaturase (D6D), elongated to dihomo-γ-linolenic acid (DGLA), and further converted to arachidonic acid (AA) by Δ5-desaturase (D5D). The D5D index was defined as AA/DGLA. Because GLA was not measured in this study, the D6D proxy index was defined as DGLA/LA. Abbreviations: PUFA, polyunsaturated fatty acid; LA, linoleic acid; GLA, γ-linolenic acid; DGLA, dihomo-γ-linolenic acid; AA, arachidonic acid; D5D, Δ5-desaturase; D6D, Δ6-desaturase; FADS1, fatty acid desaturase 1; FADS2, fatty acid desaturase 2; ELOVL5, elongation of very long-chain fatty acids protein 5; BDHQ, Brief-type Self-Administered Diet History Questionnaire
Paper: Dihomo-γ-Linolenic Acid Elevation with Desaturase Imbalance in Metabolic Dysfunction-Associated Steatotic Liver Disease in a Japanese Health Checkups Cohort: HOZUGAWA Study, a Multi-Omic, Diet Adjusted Analysis. Sayaka Kawai, et al. Nutrients. 2026 Jan;18(1). PMC12787999, F1
Pathway figure: The n-6 polyunsaturated fatty-acid (PUFA) metabolic pathway and definitions of desaturase-related indices used in this study
